Reactions recorded in ECMDB (Escherichia coli K-12 MG1655)

dTDP-4-dehydro-beta-L-rhamnose + NADH + Hydrogen ion => NADP + TDP-Rhamnose (PW_R006147)
Xanthine + Phosphoribosyl pyrophosphate => Xanthylic acid + Pyrophosphate (PW_R006088)
2 Pyruvic acid + 2 Water => Carbon dioxide + Acetic acid + Hydrogen ion + Electron (PW_R006089)
Acetoacetyl-CoA => Coenzyme A + Acetyl-CoA (PW_R006101)
Ethanolamine => Ammonium + Acetaldehyde (PW_R006110)
D-Serine => Water + Hydrogen ion + 2-Aminoacrylic acid (PW_R006128)
Cytidine triphosphate + 3-Deoxy-D-manno-octulosonate <=> CMP-3-Deoxy-D-manno-octulosonate + Pyrophosphate (R03351; PMID 22102590, 21988831)
Pyruvaldehyde + Glutathione => S-Lactoylglutathione (PW_R006149)
S-Lactoylglutathione + Water => Glutathione + Hydrogen ion + L-Lactic acid (PW_R006150)
Nitrate + 2 Hydrogen ion + a menaquinol => Nitrite + Water + a menaquinone (PW_RCT000191)
2(alpha-D-Mannosyl)-D-glycerate + HPr - phosphorylated => 2-O-(6-Phospho-alpha-D-mannosyl)-D-glycerate + HPr (PW_RCT000192)
α,α-trehalose + HPr - phosphorylated => alpha,alpha-Trehalose 6-phosphate + HPr (PW_RCT000193)
alpha-Ketoglutarate + L-Aspartic acid <=> L-Glutamate + Oxalacetic acid (R00355; PMID 21988831)
L-Asparagine + Adenosine triphosphate + tRNA(Asn) <=> Adenosine monophosphate + L-Asparaginyl-tRNA(Asn) + Pyrophosphate (R03648; PMID 21988831)
Adenosine triphosphate + Water + Nicotinic acid + Phosphoribosyl pyrophosphate => ADP + Nicotinamide ribotide + Phosphate + Pyrophosphate (PMID 21988831)
FMNH + Oxygen + Sulfoacetate => Flavin Mononucleotide + Glyoxylic acid + Hydrogen ion + Water + Sulfite (PMID 21988831)
FMNH + Isethionic acid + Oxygen => Flavin Mononucleotide + Glycolaldehyde + Hydrogen ion + Water + Sulfite (PMID 21988831)
FMNH + Methanesulfonate + Oxygen => Formaldehyde + Flavin Mononucleotide + Hydrogen ion + Water + Sulfite (PMID 21988831)
Butanesulfonate + FMNH + Oxygen => Butanal + Flavin Mononucleotide + Hydrogen ion + Water + Sulfite (PMID 21988831)
Ethanesulfonate + FMNH + Oxygen => Acetaldehyde + Flavin Mononucleotide + Hydrogen ion + Water + Sulfite (PMID 21988831)
4,5-Dihydroorotic acid + Ubiquinone-8 => Orotic acid + Ubiquinol-8 (PMID 21988831)
4,5-Dihydroorotic acid + Menaquinone 8 => Menaquinol 8 + Orotic acid (PMID 21988831)
Dihydroxyacetone phosphate <=> Pyruvaldehyde + Phosphate (R01016; PMID 21988831)
Water + Hexadecanoyl-phosphate (n-C16:0) => 2 Hydrogen ion + Palmitic acid + Phosphate (PMID 21988831)
Water + Hexadecanoyl-phosphate (n-C16:1) => 2 Hydrogen ion + Hexadecenoate (n-C16:1) + Phosphate (PMID 21988831)
Water + Octadecanoyl-phosphate (n-C18:0) => 2 Hydrogen ion + Octadecanoate (N-C18:0) + Phosphate (PMID 21988831)
Water + Octadecanoyl-phosphate (n-C18:1) => 2 Hydrogen ion + Octadecenoate (N-C18:1) + Phosphate (PMID 21988831)
Water + Tetradecanoyl-phosphate (n-C14:0) => 2 Hydrogen ion + Phosphate + tetradecanoate (n-C14:0) (PMID 21988831)
Water + Tetradecanoyl-phosphate (n-C14:1) => 2 Hydrogen ion + Phosphate + Tetradecenoate (N-C14:1) (PMID 21988831)
Dodecanoly-phosphate (n-C12:0) + Water => Dodecanoate (N-C12:0) + 2 Hydrogen ion + Phosphate (PMID 21988831)
Guanosine triphosphate + Water => Guanosine diphosphate + Hydrogen ion + Phosphate (PMID 21988831)
6 Water + Myo-inositol hexakisphosphate => Inositol + 6 Phosphate (PMID 21988831)
Glucose 1-phosphate + Water => D-Glucose + Phosphate (PMID 21988831)
Galactose 1-phosphate + Water => D-Galactose + Phosphate (PMID 21988831)
3-Aminoacrylate + Hydrogen ion + Water => Malonic semialdehyde + Ammonium (PMID 21988831)
NADH + Peroxyaminoacrylate => 3-Aminoacrylate + Water + NAD (PMID 21988831)
Water + Ureidoacrylate peracid => Carbamic acid + Hydrogen ion + Peroxyaminoacrylate (R09947; PMID 21988831)
FAD + L-Proline => L-D-1-Pyrroline-5-carboxylic acid + FADH2 + Hydrogen ion (PMID 21988831)
Adenosine triphosphate + Glycine + tRNA(Gly) <=> Adenosine monophosphate + Glycyl-tRNA(Gly) + Pyrophosphate
L-Methionyl-tRNA + N10-Formyl-THF <=> Tetrahydrofolic acid + N-Formylmethionyl-tRNA
L-D-1-Pyrroline-5-carboxylic acid + 2 Water + NAD => L-Glutamate + Hydrogen ion + NADH (R00707; PMID 21988831)
Formyl-L-methionyl peptide + Water <=> Formic acid + Methionyl peptide
L-Threonine + Adenosine triphosphate + Hydrogen carbonate <=> L-Threonylcarbamoyladenylate + Pyrophosphate + Water
NADPH + Hydrogen ion + 2 Quinone <=> NADP + 2 Semiquinone
Coproporphyrin III + 2 Hydrogen ion + Oxygen <=> 2 Carbon dioxide + 2 Water + Protoporphyrinogen IX
3-Dehydro-shikimate + Hydrogen ion + NADPH <=> NADP + Shikimic acid
Indole + L-Serine => Water + L-Tryptophan
Phosphonoacetate + Water <=> Acetic acid + Phosphate
2 Thiol-containing reductant + ROOH <=> Oxidized thiol-containing reductant + Water + ROH
Protein glutamate methyl ester + Water <=> Protein glutamate + Methanol
S-Adenosylmethionine + Protein glutamate <=> S-Adenosylhomocysteine + Protein glutamate methyl ester
3-Oxo-5,6-dehydrosuberyl-CoA + Coenzyme A <=> 5-Carboxy-2-pentenoyl-CoA + Acetyl-CoA
Water + NADP + Succinic acid semialdehyde => 2 Hydrogen ion + NADPH + Succinic acid
gamma-Aminobutyric acid + alpha-Ketoglutarate <=> L-Glutamate + Succinic acid semialdehyde
beta-Alanine + alpha-Ketoglutarate <=> Malonic semialdehyde + L-Glutamate
3-Phospho-D-glycerate + NAD <=> Phosphohydroxypyruvic acid + NADH + Hydrogen ion
D-Ribose-5-phosphate <=> D-Ribulose 5-phosphate
Phosphoenolpyruvic acid + Protein histidine <=> Pyruvic acid + Protein N(pi)-phospho-L-histidine
dUMP + 5,10-Methylene-THF <=> Dihydrofolic acid + 5-Thymidylic acid
Glycerophosphocholine + Water => Choline + Glycerol 3-phosphate + Hydrogen ion